Air Pollutants (part 17 of 72)
Homo sapiens, Comparative Toxicogenomics Database, MeSH D000393

- [Air Pollutants results in increased abundance of [Acrolein co-treated with methacrylaldehyde co-treated with alpha-pinene co-treated with Ozone]] which results in increased oxidation of DNAJB4 mRNA (PMID 32699268)
- [Air Pollutants results in increased abundance of Particulate Matter] which results in decreased expression of DNAJB4 mRNA (PMID 37586242)
- [[Coal results in increased abundance of Smoke] which results in increased abundance of Air Pollutants] which results in decreased expression of DNAJB4 mRNA (PMID 26468118)
- [Air Pollutants results in increased abundance of Particulate Matter analog] which results in decreased expression of DNAJB5 mRNA (PMID 38156290)
- [Air Pollutants results in increased abundance of [Acrolein co-treated with methacrylaldehyde co-treated with alpha-pinene co-treated with Ozone]] which results in increased oxidation of DNAJB6 mRNA (PMID 32699268)
- [Air Pollutants results in increased abundance of Particulate Matter] which results in increased expression of DNAJB8 mRNA (PMID 37586242)
- [Air Pollutants results in increased abundance of Particulate Matter analog] which results in increased expression of DNAJB9 mRNA (PMID 38156290)
- [Air Pollutants results in increased abundance of Particulate Matter] which results in decreased expression of DNAJB9 mRNA (PMID 37586242)
- [Air Pollutants results in increased abundance of Particulate Matter] which results in increased expression of DNAJB9 mRNA (PMID 38156290)
- [Air Pollutants results in increased abundance of Particulate Matter] which results in increased expression of DNAJC10 mRNA (PMID 38156290)
- [Air Pollutants results in increased abundance of [Acrolein co-treated with methacrylaldehyde co-treated with alpha-pinene co-treated with Ozone]] which results in increased oxidation of DNAJC13 mRNA (PMID 32699268)
- [Air Pollutants results in increased abundance of Particulate Matter] which results in decreased expression of DNAJC15 mRNA (PMID 37586242)
- [Smoke results in increased abundance of Air Pollutants] which results in decreased expression of DNAJC15 mRNA (PMID 38245732)
- [[Coal results in increased abundance of Smoke] which results in increased abundance of Air Pollutants] which results in decreased expression of DNAJC17 mRNA (PMID 26468118)
- [Air Pollutants results in increased abundance of Particulate Matter] which results in decreased expression of DNAJC18 mRNA (PMID 37586242)
- [Air Pollutants results in increased abundance of Ozone] which affects the expression of DNAJC19 mRNA (PMID 35430440)
- [Air Pollutants results in increased abundance of Particulate Matter] which results in increased expression of DNAJC2 mRNA (PMID 38156290)
- [Air Pollutants results in increased abundance of Particulate Matter] which results in decreased expression of DNAJC24 mRNA (PMID 37586242)
- [Air Pollutants results in increased abundance of Particulate Matter] which results in decreased expression of DNAJC25 mRNA (PMID 37586242)
- [Air Pollutants results in increased abundance of Ozone] which affects the expression of DNAJC25-GNG10 mRNA (PMID 35430440)
- [Air Pollutants results in increased abundance of Particulate Matter] which results in increased expression of DNAJC3 mRNA (PMID 38156290)
- [Air Pollutants results in increased abundance of Particulate Matter] which results in increased expression of DNAJC3-DT mRNA (PMID 38156290)
- [Air Pollutants results in increased abundance of Particulate Matter] which results in decreased expression of DNAJC4 mRNA (PMID 38156290)
- [Air Pollutants results in increased abundance of Ozone] which affects the expression of DNAJC5 mRNA (PMID 35430440)
- [Air Pollutants results in increased abundance of Particulate Matter] which results in decreased expression of DNAJC6 mRNA (PMID 38156290)
- [Air Pollutants results in increased abundance of Ozone] which affects the expression of DNAJC7 mRNA (PMID 35430440)
- [Air Pollutants results in increased abundance of Ozone] which affects the expression of DNAJC8 mRNA (PMID 35430440)
- [Air Pollutants results in increased abundance of [Acrolein co-treated with methacrylaldehyde co-treated with alpha-pinene co-treated with Ozone]] which results in increased oxidation of DNAJC9-AS1 mRNA (PMID 32699268)
- [Smoke results in increased abundance of Air Pollutants] which results in increased expression of DNALI1 mRNA (PMID 38245732)
- [Air Pollutants results in increased abundance of Particulate Matter] which results in increased expression of DNER mRNA (PMID 38156290)
- [Air Pollutants results in increased abundance of Particulate Matter] which results in increased expression of DNHD1 mRNA (PMID 38156290)
- [Air Pollutants results in increased abundance of Particulate Matter] which results in decreased expression of DNLZ mRNA (PMID 37586242)
- [Air Pollutants results in increased abundance of Particulate Matter] which results in increased expression of DNLZ mRNA (PMID 34015297)
- [Air Pollutants results in increased abundance of Particulate Matter] which results in decreased expression of DNM1 mRNA (PMID 38156290)
- [Air Pollutants results in increased abundance of Particulate Matter] which results in increased expression of DNM1 mRNA (PMID 37586242)
- [Air Pollutants results in increased abundance of [Acrolein co-treated with methacrylaldehyde co-treated with alpha-pinene co-treated with Ozone]] which results in decreased expression of DNM1L mRNA (PMID 32699268)
- [Air Pollutants results in increased abundance of Particulate Matter] which results in decreased expression of DNM1L mRNA (PMID 37586242)
- [Smoke results in increased abundance of Air Pollutants] which results in decreased expression of DNM1L mRNA (PMID 38245732)
- [Air Pollutants results in increased abundance of [Acrolein co-treated with methacrylaldehyde co-treated with alpha-pinene co-treated with Ozone]] which results in decreased expression of and results in increased oxidation of DNM2 mRNA (PMID 32699268)
- [Smoke results in increased abundance of Air Pollutants] which results in increased expression of DNM2 mRNA (PMID 38245732)
- [Air Pollutants results in increased abundance of Particulate Matter analog] which results in decreased expression of DNM3 mRNA (PMID 38156290)
- [Air Pollutants results in increased abundance of Particulate Matter] which results in decreased expression of DNMT1 mRNA (PMID 37586242)
- [Air Pollutants results in increased abundance of Ozone] which affects the expression of DNMT3A mRNA (PMID 35430440)
- [Air Pollutants results in increased abundance of [Acrolein co-treated with methacrylaldehyde co-treated with alpha-pinene co-treated with Ozone]] which results in decreased expression of and results in increased oxidation of DNPEP mRNA (PMID 32699268)
- [Air Pollutants results in increased abundance of Particulate Matter] which results in decreased expression of DNTTIP2 mRNA (PMID 37586242)
- [Smoke results in increased abundance of Air Pollutants] which results in increased expression of DOC2A mRNA (PMID 38245732)
- [Air Pollutants results in increased abundance of [Acrolein co-treated with methacrylaldehyde co-treated with alpha-pinene co-treated with Ozone]] which results in increased oxidation of DOCK4 mRNA (PMID 32699268)
- [Air Pollutants results in increased abundance of Ozone] which affects the expression of DOCK5 mRNA (PMID 35430440)
- [Air Pollutants results in increased abundance of Particulate Matter] which results in increased expression of DOCK6 mRNA (PMID 38156290)
- [Air Pollutants results in increased abundance of Particulate Matter] which results in decreased expression of DOCK7 mRNA (PMID 37586242)
- [Air Pollutants results in increased abundance of [Acrolein co-treated with methacrylaldehyde co-treated with alpha-pinene co-treated with Ozone]] which results in increased oxidation of DOCK9 mRNA (PMID 32699268)
- [Air Pollutants results in increased abundance of Particulate Matter] which results in increased expression of DOHH mRNA (PMID 37586242)
- [Air Pollutants results in increased abundance of Ozone] which affects the expression of DOK3 mRNA (PMID 35430440)
- [Air Pollutants results in increased abundance of Particulate Matter] which results in decreased expression of DOK5 mRNA (PMID 37586242)
- [Air Pollutants results in increased abundance of [Acrolein co-treated with methacrylaldehyde co-treated with alpha-pinene co-treated with Ozone]] which results in decreased expression of DOP1A mRNA (PMID 32699268)
- [Air Pollutants results in increased abundance of Particulate Matter] which results in decreased expression of DORIP1 mRNA (PMID 37586242)
- [Air Pollutants results in increased abundance of Ozone] which affects the expression of DOT1L mRNA (PMID 35430440)
- [Air Pollutants results in increased abundance of Particulate Matter] which results in increased expression of DOT1L mRNA (PMID 37586242)
- [Smoke results in increased abundance of Air Pollutants] which results in increased expression of DPCD mRNA (PMID 38245732)
- [Air Pollutants results in increased abundance of Ozone] which affects the expression of DPEP2 mRNA (PMID 35430440)
- [Air Pollutants results in increased abundance of Ozone] which affects the expression of DPEP3 mRNA (PMID 35430440)
- [Air Pollutants results in increased abundance of Particulate Matter] which results in increased expression of DPEP3 mRNA (PMID 37586242)
- [Air Pollutants results in increased abundance of [Acrolein co-treated with methacrylaldehyde co-treated with alpha-pinene co-treated with Ozone]] which results in increased expression of DPF2 mRNA (PMID 32699268)
- [Air Pollutants results in increased abundance of Particulate Matter] which results in decreased expression of DPF2 mRNA (PMID 37586242)
- [[Coal results in increased abundance of Smoke] which results in increased abundance of Air Pollutants] which results in increased expression of DPF3 mRNA (PMID 26468118)
- [Smoke results in increased abundance of Air Pollutants] which affects the expression of DPH1 mRNA (PMID 38245732)
- [Air Pollutants results in increased abundance of [Acrolein co-treated with methacrylaldehyde co-treated with alpha-pinene co-treated with Ozone]] which results in increased oxidation of DPH2 mRNA (PMID 32699268)
- [Air Pollutants results in increased abundance of Particulate Matter] which results in decreased expression of DPH3 mRNA (PMID 37586242)
- [Air Pollutants results in increased abundance of Ozone] which affects the expression of DPH5 mRNA (PMID 35430440)
- [Air Pollutants results in increased abundance of Particulate Matter] which results in increased expression of DPH5-DT mRNA (PMID 38156290)
- [Air Pollutants results in increased abundance of Ozone] which affects the expression of DPH6 mRNA (PMID 35430440)
- [Air Pollutants results in increased abundance of Particulate Matter] which results in decreased expression of DPM1 mRNA (PMID 37586242)
- [Air Pollutants results in increased abundance of Particulate Matter analog] which results in decreased expression of DPM3 mRNA (PMID 38156290)
- [Air Pollutants results in increased abundance of Particulate Matter] which results in decreased expression of DPM3 mRNA (PMID 38156290)
- [Air Pollutants results in increased abundance of Nitrogen Dioxide] which affects the methylation of DPP10 gene (PMID 38723642)
- [Air Pollutants results in increased abundance of Particulate Matter] which affects the methylation of DPP10 gene (PMID 38723642)
- [Air Pollutants results in increased abundance of Ozone] which affects the expression of DPP7 mRNA (PMID 35430440)
- [Air Pollutants results in increased abundance of [Acrolein co-treated with methacrylaldehyde co-treated with alpha-pinene co-treated with Ozone]] which results in decreased expression of DPP8 mRNA (PMID 32699268)
- [Air Pollutants results in increased abundance of [Acrolein co-treated with methacrylaldehyde co-treated with alpha-pinene co-treated with Ozone]] which results in increased expression of DPP9 mRNA (PMID 32699268)
- [Air Pollutants results in increased abundance of Particulate Matter] which results in decreased expression of DPY19L3 mRNA (PMID 37586242)
- [Air Pollutants results in increased abundance of Particulate Matter] which results in increased expression of DPY19L3-DT mRNA (PMID 38156290)
- [Air Pollutants results in increased abundance of Particulate Matter] which results in decreased expression of DPY19L4 mRNA (PMID 37586242)
- [Air Pollutants results in increased abundance of Particulate Matter] which results in decreased expression of DPY30 mRNA (PMID 37586242)
- [Air Pollutants results in increased abundance of Particulate Matter] which results in decreased expression of DPYD mRNA (PMID 37586242)
- [Smoke results in increased abundance of Air Pollutants] which results in decreased expression of DPYD mRNA (PMID 38245732)
- [Air Pollutants results in increased abundance of Particulate Matter] which results in decreased expression of DPYSL2 mRNA (PMID 37586242, 38156290)
- [Smoke results in increased abundance of Air Pollutants] which results in increased expression of DPYSL3 mRNA (PMID 38245732)
- [Air Pollutants results in increased abundance of Ozone] which affects the expression of DR1 mRNA (PMID 35430440)
- [Air Pollutants results in increased abundance of Particulate Matter] which results in decreased expression of DRAM1 mRNA (PMID 37586242)
- [Air Pollutants results in increased abundance of Particulate Matter] which results in increased expression of DRAP1 mRNA (PMID 37586242)
- [Air Pollutants results in increased abundance of Ozone] which affects the expression of DRAXIN mRNA (PMID 35430440)
- [Smoke results in increased abundance of Air Pollutants] which results in increased expression of DRC1 mRNA (PMID 38245732)
- [Smoke results in increased abundance of Air Pollutants] which results in increased expression of DRC10 mRNA (PMID 38245732)
- [Air Pollutants results in increased abundance of [Acrolein co-treated with methacrylaldehyde co-treated with alpha-pinene co-treated with Ozone]] which results in decreased expression of DRC11 mRNA (PMID 32699268)
- [Air Pollutants results in increased abundance of Particulate Matter] which results in decreased expression of DRC12 mRNA (PMID 38156290)
- [Smoke results in increased abundance of Air Pollutants] which results in increased expression of DRC12 mRNA (PMID 38245732)
- [Smoke results in increased abundance of Air Pollutants] which results in increased expression of DRC2 mRNA (PMID 38245732)
- [Smoke results in increased abundance of Air Pollutants] which results in increased expression of DRC3 mRNA (PMID 38245732)
- [Smoke results in increased abundance of Air Pollutants] which results in increased expression of DRC7 mRNA (PMID 38245732)
- [Smoke results in increased abundance of Air Pollutants] which results in increased expression of DRC8 mRNA (PMID 38245732)
- [Air Pollutants results in increased abundance of Ozone] which affects the expression of DRC9 mRNA (PMID 35430440)
- [Smoke results in increased abundance of Air Pollutants] which results in increased expression of DRC9 mRNA (PMID 38245732)
- [Air Pollutants results in increased abundance of Ozone] which affects the expression of DRG1 mRNA (PMID 35430440)
- [Air Pollutants results in increased abundance of Particulate Matter] which results in decreased expression of DRG1 mRNA (PMID 37586242)
- [Air Pollutants results in increased abundance of [Acrolein co-treated with methacrylaldehyde co-treated with alpha-pinene co-treated with Ozone]] which results in increased oxidation of DROSHA mRNA (PMID 32699268)
- [Smoke results in increased abundance of Air Pollutants] which results in decreased expression of DSC2 mRNA (PMID 38245732)
- [Air Pollutants results in increased abundance of Particulate Matter] which results in increased expression of DSCR8 mRNA (PMID 37586242)
- [Air Pollutants results in increased abundance of Particulate Matter analog] which results in decreased expression of DSEL mRNA (PMID 38156290)
- [Air Pollutants results in increased abundance of Particulate Matter] which results in decreased expression of DSEL mRNA (PMID 38156290)
- [Air Pollutants results in increased abundance of Particulate Matter analog] which results in decreased expression of DSG3 mRNA (PMID 38156290)
- [Air Pollutants results in increased abundance of [Acrolein co-treated with methacrylaldehyde co-treated with alpha-pinene co-treated with Ozone]] which affects the expression of DSN1 mRNA (PMID 32699268)
- [Air Pollutants results in increased abundance of Particulate Matter] which results in decreased expression of DSN1 mRNA (PMID 37586242)
- [Air Pollutants results in increased abundance of Particulate Matter analog] which results in decreased expression of DSP mRNA (PMID 38156290)
- [Air Pollutants results in increased abundance of Particulate Matter] which results in decreased expression of DSP mRNA (PMID 38156290)
- [Air Pollutants results in increased abundance of Particulate Matter] which results in increased expression of DSPP mRNA (PMID 37586242)
- [Air Pollutants results in increased abundance of [Acrolein co-treated with methacrylaldehyde co-treated with alpha-pinene co-treated with Ozone]] which results in decreased expression of DST mRNA (PMID 32699268)
- [Air Pollutants results in increased abundance of Particulate Matter] which results in decreased expression of DSTN mRNA (PMID 37586242)
- [Air Pollutants results in increased abundance of Particulate Matter] which results in decreased expression of DTD2 mRNA (PMID 37586242)
- [Smoke results in increased abundance of Air Pollutants] which results in decreased expression of DTD2 mRNA (PMID 38245732)
- [Smoke results in increased abundance of Air Pollutants] which results in increased expression of DTHD1 mRNA (PMID 38245732)
- [Air Pollutants results in increased abundance of Particulate Matter] which results in decreased expression of DTL mRNA (PMID 37586242)
- [Air Pollutants results in increased abundance of [Acrolein co-treated with methacrylaldehyde co-treated with alpha-pinene co-treated with Ozone]] which results in increased oxidation of DTNB mRNA (PMID 32699268)
- [Air Pollutants results in increased abundance of Particulate Matter] which results in increased expression of DTNB mRNA (PMID 37586242)
- [Air Pollutants results in increased abundance of [Acrolein co-treated with methacrylaldehyde co-treated with alpha-pinene co-treated with Ozone]] which results in decreased expression of DTWD1 mRNA (PMID 32699268)
- [Air Pollutants results in increased abundance of Particulate Matter analog] which results in increased expression of DTWD2 mRNA (PMID 38156290)
- [Air Pollutants results in increased abundance of Ozone] which affects the expression of DTX2 mRNA (PMID 35430440)
- [Air Pollutants results in increased abundance of Particulate Matter] which results in increased expression of DTX2 mRNA (PMID 37586242)
- [Smoke results in increased abundance of Air Pollutants] which results in decreased expression of DTX3L mRNA (PMID 38245732)
- [Air Pollutants results in increased abundance of Particulate Matter analog] which results in decreased expression of DTX4 mRNA (PMID 38156290)
- [Air Pollutants results in increased abundance of Particulate Matter] which results in decreased expression of DTX4 mRNA (PMID 38156290)
- [Air Pollutants results in increased abundance of Particulate Matter analog] which results in decreased expression of DUBR mRNA (PMID 38156290)
- [Air Pollutants results in increased abundance of Particulate Matter] which results in decreased expression of DUBR mRNA (PMID 38156290)
- [Air Pollutants results in increased abundance of Particulate Matter analog] which results in decreased expression of DUOX1 mRNA (PMID 38156290)
- [Air Pollutants results in increased abundance of Particulate Matter] which results in increased expression of DUOX1 mRNA (PMID 37586242)
- [Air Pollutants results in increased abundance of Particulate Matter] which results in increased expression of DUOXA2 mRNA (PMID 37586242)
- [Air Pollutants results in increased abundance of [Acrolein co-treated with methacrylaldehyde co-treated with alpha-pinene co-treated with Ozone]] which results in increased oxidation of DUS2 mRNA (PMID 32699268)
- [Air Pollutants results in increased abundance of [Acrolein co-treated with methacrylaldehyde co-treated with alpha-pinene co-treated with Ozone]] which results in decreased expression of DUS4L mRNA (PMID 32699268)
- [Air Pollutants results in increased abundance of Particulate Matter] which results in increased expression of DUS4L mRNA (PMID 38156290)
- [Air Pollutants results in increased abundance of Ozone] which affects the expression of DUSP1 mRNA (PMID 35430440)
- [Air Pollutants results in increased abundance of Particulate Matter analog] which results in decreased expression of DUSP1 mRNA (PMID 38156290)
- [Air Pollutants results in increased abundance of Particulate Matter] which results in decreased expression of DUSP1 mRNA (PMID 38156290, 38200189)
- [Air Pollutants results in increased abundance of Sulfur Dioxide] which results in decreased expression of DUSP1 mRNA (PMID 32248990)
- [Air Pollutants results in increased abundance of Particulate Matter analog] which results in decreased expression of DUSP10 mRNA (PMID 38156290)
- [Air Pollutants results in increased abundance of Particulate Matter] which results in decreased expression of DUSP10 mRNA (PMID 38156290)
- [Air Pollutants results in increased abundance of Ozone] which affects the expression of DUSP11 mRNA (PMID 35430440)
- [Air Pollutants results in increased abundance of Particulate Matter] which results in decreased expression of DUSP11 mRNA (PMID 37586242)
- [Air Pollutants results in increased abundance of Particulate Matter analog] which results in increased expression of DUSP12 mRNA (PMID 38156290)
- [Air Pollutants results in increased abundance of Particulate Matter] which results in decreased expression of DUSP12 mRNA (PMID 37586242)
- [Air Pollutants results in increased abundance of Particulate Matter] which results in increased expression of DUSP12 mRNA (PMID 38156290)
- [Air Pollutants results in increased abundance of Particulate Matter] which results in decreased expression of DUSP14 mRNA (PMID 37586242)
- [Smoke results in increased abundance of Air Pollutants] which results in increased expression of DUSP14 mRNA (PMID 38245732)
- [Air Pollutants results in increased abundance of Particulate Matter analog] which results in increased expression of DUSP15 mRNA (PMID 38156290)
- [Air Pollutants results in increased abundance of Particulate Matter] which results in increased expression of DUSP15 mRNA (PMID 38156290)
- [Smoke results in increased abundance of Air Pollutants] which results in increased expression of DUSP18 mRNA (PMID 38245732)
- [Air Pollutants results in increased abundance of [Acrolein co-treated with methacrylaldehyde co-treated with alpha-pinene co-treated with Ozone]] which results in decreased expression of DUSP2 mRNA (PMID 32699268)
- [Air Pollutants results in increased abundance of Particulate Matter] which results in increased expression of DUSP2 mRNA (PMID 38156290)
- [Air Pollutants results in increased abundance of Particulate Matter analog] which results in decreased expression of DUSP23 mRNA (PMID 38156290)
- [Air Pollutants results in increased abundance of Particulate Matter] which results in decreased expression of DUSP23 mRNA (PMID 38156290)
- [Smoke results in increased abundance of Air Pollutants] which results in decreased expression of DUSP23 mRNA (PMID 38245732)
- [Air Pollutants results in increased abundance of Particulate Matter] which results in decreased expression of DUSP28 mRNA (PMID 37586242)
- [[Coal results in increased abundance of Smoke] which results in increased abundance of Air Pollutants] which results in decreased expression of DUSP3 mRNA (PMID 26468118)
- [Air Pollutants results in increased abundance of Particulate Matter] which results in increased expression of DUSP4 mRNA (PMID 37586242)
- [Air Pollutants results in increased abundance of Particulate Matter analog] which results in increased expression of DUSP5 mRNA (PMID 38156290)
- [Air Pollutants results in increased abundance of Particulate Matter] which results in increased expression of DUSP5 mRNA (PMID 38156290)
- [Air Pollutants results in increased abundance of Particulate Matter analog] which results in increased expression of DUSP6 mRNA (PMID 38156290)
- [Air Pollutants results in increased abundance of Particulate Matter] which results in decreased expression of DUSP6 mRNA (PMID 37586242)
- [Air Pollutants results in increased abundance of Particulate Matter] which results in increased expression of DUSP6 mRNA (PMID 38156290)
- [Air Pollutants results in increased abundance of [Acrolein co-treated with methacrylaldehyde co-treated with alpha-pinene co-treated with Ozone]] which results in decreased expression of DUSP7 mRNA (PMID 32699268)
- [Air Pollutants results in increased abundance of Particulate Matter analog] which results in increased expression of DUSP8 mRNA (PMID 38156290)
- [Air Pollutants results in increased abundance of Particulate Matter] which results in increased expression of DUSP8 mRNA (PMID 38156290)
- [Air Pollutants results in increased abundance of Particulate Matter analog] which results in decreased expression of DUSP9 mRNA (PMID 38156290)
- [Air Pollutants results in increased abundance of Particulate Matter] which results in decreased expression of DUSP9 mRNA (PMID 38156290)
- [Air Pollutants results in increased abundance of Particulate Matter] which results in decreased expression of DUT mRNA (PMID 37586242)
- [Smoke results in increased abundance of Air Pollutants] which results in decreased expression of DUT mRNA (PMID 38245732)
- [Air Pollutants results in increased abundance of [Acrolein co-treated with methacrylaldehyde co-treated with alpha-pinene co-treated with Ozone]] which results in increased oxidation of DVL2 mRNA (PMID 32699268)
- [Air Pollutants results in increased abundance of Ozone] which affects the expression of DVL3 mRNA (PMID 35430440)
- [Air Pollutants results in increased abundance of Particulate Matter] which results in increased expression of DVL3 mRNA (PMID 37586242)
- [Air Pollutants results in increased abundance of Ozone] which affects the expression of DXO mRNA (PMID 35430440)
- [Smoke results in increased abundance of Air Pollutants] which results in increased expression of DYDC2 mRNA (PMID 38245732)
- [Air Pollutants results in increased abundance of Ozone] which affects the expression of DYM mRNA (PMID 35430440)
- [Air Pollutants results in increased abundance of [Acrolein co-treated with methacrylaldehyde co-treated with alpha-pinene co-treated with Ozone]] which affects the expression of and affects the oxidation of DYNC1H1 mRNA (PMID 32699268)
- [Air Pollutants results in increased abundance of [Acrolein co-treated with methacrylaldehyde co-treated with alpha-pinene co-treated with Ozone]] which results in increased oxidation of DYNC1I2 mRNA (PMID 32699268)
- [Air Pollutants results in increased abundance of Particulate Matter] which results in decreased expression of DYNC1I2 mRNA (PMID 37586242)
- [Air Pollutants results in increased abundance of [Acrolein co-treated with methacrylaldehyde co-treated with alpha-pinene co-treated with Ozone]] which results in increased oxidation of DYNC1LI1 mRNA (PMID 32699268)
- [Air Pollutants results in increased abundance of Particulate Matter] which results in decreased expression of DYNC1LI1 mRNA (PMID 37586242)
- [Air Pollutants results in increased abundance of [Acrolein co-treated with methacrylaldehyde co-treated with alpha-pinene co-treated with Ozone]] which results in increased oxidation of DYNC1LI2 mRNA (PMID 32699268)
- [Smoke results in increased abundance of Air Pollutants] which results in increased expression of DYNC2H1 mRNA (PMID 38245732)
- [Smoke results in increased abundance of Air Pollutants] which results in increased expression of DYNC2I1 mRNA (PMID 38245732)
- [Air Pollutants results in increased abundance of Particulate Matter] which results in decreased expression of DYNC2I2 mRNA (PMID 38156290)
- [Smoke results in increased abundance of Air Pollutants] which results in increased expression of DYNC2I2 mRNA (PMID 38245732)
- [Smoke results in increased abundance of Air Pollutants] which results in increased expression of DYNC2LI1 mRNA (PMID 38245732)
- [Air Pollutants results in increased abundance of Particulate Matter] which results in decreased expression of DYNLL1 mRNA (PMID 37586242)
- [Smoke results in increased abundance of Air Pollutants] which results in increased expression of DYNLRB2 mRNA (PMID 38245732)
- [Air Pollutants results in increased abundance of Particulate Matter] which results in decreased expression of DYNLT1 mRNA (PMID 37586242)
- [Air Pollutants results in increased abundance of Particulate Matter] which results in decreased expression of DYNLT2B mRNA (PMID 37586242)
- [Smoke results in increased abundance of Air Pollutants] which results in increased expression of DYNLT2B mRNA (PMID 38245732)
- [Air Pollutants results in increased abundance of Particulate Matter] which results in decreased expression of DYNLT3 mRNA (PMID 37586242)
- [Air Pollutants results in increased abundance of Particulate Matter] which results in decreased expression of DYNLT4 mRNA (PMID 38200189)
- [Smoke results in increased abundance of Air Pollutants] which results in increased expression of DYNLT4 mRNA (PMID 38245732)
- [Smoke results in increased abundance of Air Pollutants] which results in increased expression of DYNLT5 mRNA (PMID 38245732)
- [Air Pollutants results in increased abundance of Ozone] which affects the expression of DYRK1A mRNA (PMID 35430440)
- [Air Pollutants results in increased abundance of Particulate Matter analog] which results in decreased expression of DYRK1B mRNA (PMID 38156290)
